Organism: Homo sapiens
Source: CollecTRI2
Regulator class: candidate transcription cofactor
Content: signed links from curated resources and from text mining of abstracts (ExTRI2); counts in brackets are statements of an increase or a decrease

Repressed targets (1):
- RIMBP3 (RIMS binding protein 3): ExTRI2; PMID 35931115

Targets with no sign in the literature, given a positive sign by the database's default rules (1):
- TP53 (tumor protein p53): ExTRI2; PMID 18022393

Regulator: HIPK4 (homeodomain interacting protein kinase 4)
